seleno-furanoside
Mus musculus, Comparative Toxicogenomics Database, MeSH C583913

Interactions in context:
- seleno-furanoside inhibits the reaction [Cadmium Chloride results in decreased activity of ALAD protein] (PMID 22760988)
